MNXR203445: reaction in the MetaNetX namespace

Reaction: (24S)-24,25-epoxycucurbitadienol = (3S,22S)-2,3:22,23-diepoxysqualene
Mass and charge balanced.
Compounds:
- (24S)-24,25-epoxycucurbitadienol (MNXM1410705; chebi:229949), C30H50O2, charge 0, SMILES C[C@H](CC[C@@H]1OC1(C)C)[C@H]1CC[C@@]2(C)[C@@H]3CC=C4[C@@H](CC[C@H](O)C4(C)C)[C@]3(C)CC[C@]12C
- (3S,22S)-2,3:22,23-diepoxysqualene (MNXM745486; chebi:138307), C30H50O2, charge 0, SMILES C/C(=C\CC/C=C(\C)CC/C=C(\C)CC[C@@H]1OC1(C)C)CC/C=C(\C)CC[C@@H]1OC1(C)C

The same reaction in each source database:
- Rhea 81851: (3S,22S)-2,3:22,23-diepoxysqualene = (24S)-24,25-epoxycucurbitadienol
